Glycerol degradation via glycerol kinase pathway in Streptococcus pyogenes serotype M18 (strain MGAS8232)

Class: Polyol metabolism

Sub-pathway: sn-glycerol 3-phosphate from glycerol
Step 1 of 1: Glycerol kinase, gene glpK (spyM18_1696), UniProt Q8NZW9, EC 2.7.1.30
  glycerol + ATP = sn-glycerol 3-phosphate + ADP + H(+) [RHEA:21644]
  Regulation: Activated by phosphorylation and inhibited by fructose 1,6-bisphosphate (FBP).
  Evidence for the pathway: by sequence model
